Reaction: 2 alpha-D-glucose = alpha-maltose + H2O
Mass and charge balanced.

The same reaction in each source database:
- ModelSEED: H2O + alpha-Maltose = 2 alpha-D-Glucose

Names: maltose glucohydrolase; R00028; alpha-xylosidase, putative; located in endomembrane system; RXN-2141; reac_691; alpha-xylosidase, putative; located in endomembrane system; R_R00028_p; alpha-glucosidase
EC numbers: 3.2.1.20 (alpha-glucosidase)
Source identifiers: ModelSEED rxn15010, ModelSEED rxn30805, ModelSEED rxn31207
MetaNetX MNXR192195
